EC 2.4.1.87: N-acetyllactosaminide 3-alpha-galactosyltransferase

Reaction catalysed:
- a beta-D-galactosyl-(1->4)-N-acetyl-beta-D-glucosaminyl derivative + UDP-alpha-D-galactose = an alpha-D-galactosyl-(1->3)-beta-D-galactosyl-(1->4)-N-acetyl-beta-D-glucosaminyl derivative + UDP + H(+)
Other names: alpha-galactosyltransferase; beta-D-galactosyl-N-acetylglucosaminylglycopeptide alpha-1,3-galactosyltransferase; galactosyltransferase; glucosaminylglycopeptide alpha-1,3-galactosyltransferase; N-acetyllactosaminide alpha-1,3-galactosyltransferase; UDP-Gal:Gal-beta-1->4GlcNAc-R alpha-1->3-galactosyltransferase; UDP-Gal:N-acetyllactosaminide alpha-1,3-D-galactosyltransferase; UDPgalactose:beta-D-galactosyl-beta-1,4-N-acetyl-D-glucosaminyl-glycopeptide alpha-1,3-D-galactosyltransferase; UDP-galactose-acetyllactosamine alpha-D-galactosyltransferase; uridine diphosphogalactose-acetyllactosamine alpha1->3-galactosyltransferase; uridine diphosphogalactose-acetyllactosamine galactosyltransferase; uridine diphosphogalactose-galactosylacetylglucosaminylgalactosyl-glucosylceramide galactosyltransferase
Comments:
- Acts on beta-galactosyl-1,4-N-acetylglucosaminyl termini on asialo-alpha1-acid glycoprotein and N-acetyllactosamine (beta-D-galactosyl-1,4-N-acetyl-beta-D-glucosamine), but not on 2'-fucosylated-N-acetyllactosamine.
- The non-reducing terminal N-acetyllactosamine residues of glycoproteins can also act as acceptor.
- Formerly EC 2.4.1.124 and EC 2.4.1.151.
Class: Transferases (EC 2.-.-.-) > Glycosyltransferases (EC 2.4.-.-) > Hexosyltransferases (EC 2.4.1.-)
Rhea reactions: a beta-D-galactosyl-(1->4)-N-acetyl-beta-D-glucosaminyl derivative + UDP-alpha-D-galactose = an alpha-D-galactosyl-(1->3)-beta-D-galactosyl-(1->4)-N-acetyl-beta-D-glucosaminyl derivative + UDP + H(+) (RHEA:13013)
Cofactors recorded on its proteins: Mn(2+) (15)
Pathways recorded on its proteins:
- Protein modification; protein glycosylation (12)

Swiss-Prot proteins (15 in 11 organisms):
- Alouatta caraya (Black howler monkey): GGTA1 (A1YGR5)
- Bos taurus (Bovine): GGTA1 (P14769)
- Callithrix jacchus (White-tufted-ear marmoset) (Simia Jacchus): GGTA1 (Q8SQ20)
- Felis catus (Cat) (Felis silvestris catus): GGTA1 (Q8HY56)
- Homo sapiens (Human): A3GALT2 (U3KPV4)
- Lemur catta (Ring-tailed lemur): GGTA1 (Q8HYB2)
- Loris tardigradus (Slender loris): GGTA1 (A1YGR6)
- Mus musculus (Mouse): A3galt2 (Q3V1N9), Ggta1 (P23336), Ggta1l1 (A2AUQ7)
- Rattus norvegicus (Rat): A3galt2 (A0A4Z3), Ggta1 (Q3L7M0), Ggta1l1 (G3V9Q9)
- Sapajus apella (Brown-capped capuchin) (Cebus apella): GGTA1 (Q8SPR2)
- Sus scrofa (Pig): GGTA1 (P50127)
